Pathway: S-adenosyl-L-methionine biosynthesis
Organism: Mycolicibacterium gilvum (strain PYR-GCK) (Mycobacterium gilvum (strain PYR-GCK))

Class: Amino-acid biosynthesis

Sub-pathway: S-adenosyl-L-methionine from L-methionine
Step 1 of 1: S-adenosylmethionine synthase, gene metK (Mflv_3737), UniProt A4TBZ0, EC 2.5.1.6
  L-methionine + ATP + H2O = S-adenosyl-L-methionine + phosphate + diphosphate [RHEA:21080]
  Cofactors: Mg(2+), K(+)
  Location: Cytoplasm
  Function: Catalyzes the formation of S-adenosylmethionine (AdoMet) from methionine and ATP. The overall synthetic reaction is composed of two sequential steps, AdoMet formation and the subsequent tripolyphosphate hydrolysis which occurs prior to release of AdoMet from the enzyme.
  Evidence for the pathway: by sequence model
